Automatic matches of the figure's words to Homo sapiens gene names (unchecked): TGFB1, ANGPTL2, EPHB2, MAPK1, MAPK3, ZEB1, SLC2A3, ITK, SLC22A3

Caption: Model of proposed molecular mechanism underlying angiopoietin‐like protein 2 (ANGPTL2)‐mediated metabolic reprogramming. In lung cancer cells, tumor cell‐derived ANGPTL2 activates the transforming growth factor‐β (TGF‐β)‐zinc finger E‐box binding homeobox 1 (ZEB1) pathway through integrin α5β1‐ERK and induces not only the epithelial‐mesenchymal transition (EMT) but also glucose transporter 3 (GLUT3) expression, enhancing glycolytic metabolism
Paper: Tumor cell‐derived angiopoietin‐like protein 2 establishes a preference for glycolytic metabolism in lung cancer cells. Hironobu Osumi, et al. Cancer Sci. 2020 Apr;111(4):1241-1253. PMC7156862, F7
Pathway figure: Proposed molecular mechanism underlying angiopoietin‐like protein 2 (ANGPTL2)‐mediated metabolic reprogramming
